A KEGG ortholog group

Functional classification
KEGG Orthology (KO) > Brite Hierarchies > Protein families: genetic information processing > Membrane trafficking
Membrane trafficking > Others > Rho GTPase associated proteins > Rho guanine nucleotide exchange factors (GEFs)

Name of this ortholog: Rho guanine nucleotide exchange factor 39
KEGG ortholog K23798
Symbol: ARHGEF39

Genes in model organisms
Homo sapiens (human): ARHGEF39
Mus musculus (house mouse): Arhgef39
Rattus norvegicus (rat): Arhgef39
Danio rerio (zebrafish): arhgef39

Cross-references
GO: 0005089

References
Wang H et al. ARHGEF39 promotes gastric cancer cell proliferation and migration via Akt signaling pathway. Mol Cell Biochem 440:33-42 (2018) PMID:28871449
